Pathway figure: Intrinsic and extrinsic apoptotic pathways in ALI
Paper: Regulated programmed cell death in acute lung injury: from pathogenesis to therapy. Shi-wen Liu, et al. Front Immunol. 2025;16(NA). PMC12325065, F1
Possible Homo sapiens genes, matched automatically to the figure's text: FAS, FADD, BID, BAX, XIAP

Caption: Schematic diagram of intrinsic and extrinsic apoptotic pathways in ALI. The intrinsic pathway is initiated by the cell’s own response to damage, while the extrinsic pathway is activated by death receptors stimulated by immune system cells. When caspase3 (executor caspase) is activated, the two pathways converge, leading to cell apoptosis. This diagram was created on https://app.biorendercom
